PDPR (Homo sapiens): relations recorded in Comparative Toxicogenomics Database
Gene-to-gene relations here were derived automatically, often by joining two papers through a shared chemical. They need not mean that one gene acts on the other.

PDPR has its expression controlled by FGF2 [PMID 37664457]; PIK3CA [PMID 20453058].
PDPR has its state changed by AQP7 [PMID 11972053, 32406909]; AQP9 [PMID 11972053, 19341753, 32406909]; AS3MT [PMID 28537708, 32406909]; CTSL [PMID 23968587, 32406909]; GSTO1 [PMID 16930657, 32406909]; PNP [PMID 12928150, 19248796, 32406909]; SLCO1B1 [PMID 16479312, 32406909].
PDPR is affected by 2-methylcholine [PMID 21179406]; 2-palmitoylglycerol [PMID 37199045]; 4,4'-sulfonyldiphenol [PMID 31945527]; 5-methyl-4-oxido-2-pyrazin-4-iumcarboxylic acid [PMID 25352640]; Arsenic [PMID 25304211]; acrolein [PMID 32699268]; alpha-pinene [PMID 32699268]; aristolochic acid A [PMID 33212167]; arsenite(3-) [PMID 32406909]; benzo[a]pyrene [PMID 27901495]; bisphenol A [PMID 25181051, 30248606, 31121516]; cadmium atom [PMID 35301059]; cisplatin [PMID 27392435, 27594783]; dicrotophos [PMID 28302478]; doxorubicin [PMID 29803840]; gold molecular entity [PMID 34973136]; ivermectin [PMID 32959892]; methyl methanesulfonate [PMID 23649840]; ozone [PMID 32699268]; temozolomide [PMID 31758290]; volatile organic compound [PMID 32699268].
PDPR is in a complex with G3BP1.